(2S)-2-methyltetradecanoyl-CoA = (2R)-2-methyltetradecanoyl-CoA
Rhea reaction RHEA:46724

Left side:
- (2S)-2-methyltetradecanoyl-CoA [(2S)-2-methyltetradecanoyl-CoA(4−)]: CHEBI:86521; formula C36H60N7O17P3S, charge -4; SMILES CCCCCCCCCCCC[C@H](C)C(=O)SCCNC(=O)CCNC(=O)[C@H](O)C(C)(C)COP(=O)([O-])OP(=O)([O-])OC[C@H]1O[C@@H](n2cnc3c(N)ncnc32)[C@H](O)[C@@H]1OP(=O)([O-])[O-]
Right side:
- (2R)-2-methyltetradecanoyl-CoA [(2R)-2-methyltetradecanoyl-CoA(4−)]: CHEBI:86520; formula C36H60N7O17P3S, charge -4; SMILES CCCCCCCCCCCC[C@@H](C)C(=O)SCCNC(=O)CCNC(=O)[C@H](O)C(C)(C)COP(=O)([O-])OP(=O)([O-])OC[C@H]1O[C@@H](n2cnc3c(N)ncnc32)[C@H](O)[C@@H]1OP(=O)([O-])[O-]
Reaction SMILES (left to right): CCCCCCCCCCCC[C@H](C)C(=O)SCCNC(=O)CCNC(=O)[C@H](O)C(C)(C)COP(=O)([O-])OP(=O)([O-])OC[C@H]1O[C@@H](N2C=NC3=C2N=CN=C3N)[C@H](O)[C@@H]1OP(=O)([O-])[O-]>>CCCCCCCCCCCC[C@@H](C)C(=O)SCCNC(=O)CCNC(=O)[C@H](O)C(C)(C)COP(=O)([O-])OP(=O)([O-])OC[C@H]1O[C@@H](N2C=NC3=C2N=CN=C3N)[C@H](O)[C@@H]1OP(=O)([O-])[O-]
Status: approved, chemically balanced.
Gene Ontology function: GO:0008111 alpha-methylacyl-CoA racemase activity
Specific form of: a (2S)-2-methylacyl-CoA = a (2R)-2-methylacyl-CoA (RHEA:12657)

Enzymes curated in Swiss-Prot (1 proteins, 1 organisms):
- Mycobacterium tuberculosis (strain ATCC 25618 / H37Rv): mcr, Alpha-methylacyl-CoA racemase (O06543; experimental; PMID:15632186)

Literature: PMID:15632186
